Organism: Homo sapiens

Regulation collected from pathway and interaction resources:
1. LYPD3 (Ly6/PLAUR domain-containing protein 3) acts on [this gene product] [CellTalkDB, Fantom5, HINT, STRING, iTALK; PMID 32140067, 12592373, 20888340]
2. MUC2 (Mucin-2) acts on [this gene product] [Cellinker, Fantom5, HINT, IntAct, Ramilowski2015, STRING, connectomeDB2020, iTALK; PMID 19359471, 34237462]
3. Signalling regulators without a cited paper, each activates [this gene product]: FOXA2 [Wang]
4. FOXA1 (Hepatocyte nuclear factor 3-alpha) induces transcription of [this gene product] [ARACNe-GTEx, ENCODE-proximal, ExTRI, GEREDB, NTNU.Curated, PAZAR, TFe, TRRUST, DoRothEA confidence A; PMID 16222343, 20048076]
5. FOXA2 (Hepatocyte nuclear factor 3-beta) induces transcription of [this gene product] [ARACNe-GTEx, GEREDB, TRRUST, DoRothEA confidence D; PMID 16222343, 20048076]
6. E2F4 (Transcription factor E2F4) regulates transcription of [this gene product] [HTRIdb; PMID 17531812]
7. PA2G4 (Proliferation-associated protein 2G4) induces transcription of [this gene product] [TRRUST, DoRothEA confidence D; PMID 20048076]
8. SMAD4 (SMAD family member 4) induces transcription of [this gene product] [ExTRI, NTNU.Curated; PMID 22945649]
9. SOX2 (Transcription factor SOX-2) induces transcription of [this gene product] [ExTRI, NTNU.Curated, TFactS; PMID 20011520]
10. SPDEF (SAM pointed domain-containing Ets transcription factor) induces transcription of [this gene product] [ARACNe-GTEx, TRRUST, DoRothEA confidence A; PMID 19786015]
11. hsa-miR-342-3p targets the mRNA of [this gene product] [miRTarBase; PMID 32493835]
12. Binding partners, no direction known: BRD7 [HPRD, SPIKE; PMID 16169070, 16713569]; CATSPER1 [HuRI, IntAct; PMID 25416956, 32296183]; CCDC90B [HPRD, SPIKE; PMID 16169070]; CRMP1 [HPRD, SPIKE; PMID 16169070, 16713569]; FABP2 [HINT, IntAct; PMID 25910212, 25416956]; KRT31 [HuRI, IntAct; PMID 25416956, 32296183]; MED31 [HPRD, SPIKE; PMID 16169070, 16713569]; NUP62CL [HuRI, IntAct; PMID 25416956, 32296183]; POM121 [HPRD, HuRI, IntAct, SPIKE; PMID 16189514, 25416956, 16713569]; UBQLN1 [HuRI, IntAct; PMID 25416956, 32296183]; UBQLN4 [HPRD, SPIKE; PMID 16713569]

Intercellular roles and location: cell surface, extracellular, intracellular, plasma membrane, plasma membrane transmembrane, secreted

Target: AGR2
Identifier: O95994
Protein name: Anterior gradient protein 2 homolog